Glycan: (GalA)1 (L4-en-thrHexA)1
KEGG glycan G10113

## Properties
- Mass: 368.3
- Composition: (GalA)1 (L4-en-thrHexA)1

## Reactions
- Pectic acid(n+2) <=> G10113 + Pectic acid(n) (R06240, EC 4.2.2.2, 4.2.2.9)
- G10113 <=> 2 5-Dehydro-4-deoxy-D-glucuronate (R06249, EC 4.2.2.6)

## Comment
- Same as: C06118

## Cross-references
- CCSD
- GlyTouCan: G52184IF
- JCGGDB: JCGG-STR015174
